(1R,2S)-Naphthalene 1,2-oxide
KEGG compound C14786
Also called: (1R,2S)-Naphthalene epoxide

Properties
Formula: C10H8O
Exact mass: 144.0575
Mol weight: 144.1699

Reactions
Naphthalene + NADPH + Oxygen + H+ <=> (1R,2S)-Naphthalene 1,2-oxide + NADP+ + H2O (R07000, EC 1.14.14.1, 1.14.14.-)
(1R,2S)-Naphthalene 1,2-oxide + Glutathione <=> (1R)-Hydroxy-(2R)-glutathionyl-1,2-dihydronaphthalene (R07002, EC 2.5.1.18)
(1R,2S)-Naphthalene 1,2-oxide <=> 1-Naphthol (R07009)
(1R,2S)-Naphthalene 1,2-oxide <=> 2-Naphthol (R07011)
(1R,2S)-Naphthalene 1,2-oxide + H2O <=> 1,2-Dihydronaphthalene-1,2-diol (R07013, EC 3.3.2.9)

Pathways
Metabolism of xenobiotics by cytochrome P450 (map00980)

Cross-references
CAS: 73136-20-6
PubChem: 17395784
ChEBI: 33998
NIKKAJI: J442.342I
